# DPYD homodimer

Organism: Homo sapiens
Source: CORUM
Cell line: liver
Purification: affinity chromatography technology; molecular sieving; comigration in non denaturing gel electrophoresis
Reference: PMID 1512248

Dihydropyrimidine dehydrogenase catalyzes the first step in pyrimidine degradation, the NADPH-dependent reduction of uracil and thymine to the corresponding 5,6-dihydropyrimidines. In another study, the crystal structure of the homodimeric pig liver enzyme has been determined (PMID: 11179210).

Subunits (1):
- DPYD (dihydropyrimidine dehydrogenase): Dihydropyrimidine dehydrogenase [NADP(+)]; 2 copies

Functions: nucleobase catabolic process
Disease: Dihydropyrimidine dehydrogenase is involved the degradation of the chemotherapeutic drug 5-fluorouracil.
Drugs: Using homologous recombination experiments in DLD-1 human colorectal carcinoma cells, it was shown that gimeracil (5-chloro-2, 4-dihydroxypyridine) inhibits the activity of the DPYD complex (PMID: 21668582). Gimeracil is an adjunct to antineoplastic therapy, used to increase the concentration and effect of the main active components within chemotherapy regimens.
